Biosynthesis of aerucyclamide A, aerucyclamide B, aerucyclamide C, aerucyclamide D in Microcystis aeruginosa NIES-298

Organism: Microcystis aeruginosa NIES-298 (NCBI taxon 449468)
Biosynthetic class: ribosomal, RiPP (RiPP type Cyanobactin; peptidases CAO82088.1, mcaA)
Locus: AM774406.1
Annotation: completeness complete, quality questionable.

Compounds
- aerucyclamide A: C24H34N6O4S2, 534.7080 Da; class Macrocyclic; SMILES CC[C@H](C)[C@H]1C2=N[C@@H]([C@H](O2)C)C(=O)NCC3=NC(=CS3)C(=O)N[C@@H](C4=N[C@H](CS4)C(=O)N1)[C@@H](C)CC; structure evidence: NMR [doi:10.1128/aem.02392-07, doi:10.1021/np800409z]; database ids npatlas:NPA006720
- aerucyclamide B: C24H32N6O4S2, 532.6920 Da; class Macrocyclic; SMILES CC[C@H](C)[C@H]1C2=N[C@@H]([C@H](O2)C)C(=O)NCC3=NC(=CS3)C(=O)N[C@@H](C4=N[C@H](CS4)C(=O)N1)[C@@H](C)CC; structure evidence: NMR [doi:10.1128/aem.02392-07, doi:10.1021/np800409z]; database ids npatlas:NPA016056
- aerucyclamide C: C24H32N6O5S, 516.6240 Da; class Macrocyclic; SMILES CC[C@H](C)[C@@H]1C2=NC(=CS2)C(=O)N[C@H](C3=N[C@@H]([C@H](O3)C)C(=O)N[C@H](C4=NC(=CO4)C(=O)N1)C(C)C)C; structure evidence: NMR [doi:10.1128/aem.02392-07, doi:10.1021/np800409z]; database ids npatlas:NPA002399
- aerucyclamide D: C26H30N6O4S3, 586.7650 Da; class Macrocyclic; SMILES C[C@@H]1[C@H]2C(=O)NCC3=NC(=CS3)C(=O)N[C@H](C4=N[C@@H](CS4)C(=O)N[C@H](C(=N2)O1)CC5=CC=CC=C5)CCSC; structure evidence: NMR [doi:10.1128/aem.02392-07, doi:10.1021/np800409z]; database ids npatlas:NPA004788

Genes, in cluster order
- mcaA (CAO82081.1): subtilisin-like protein. predicted role: biosynthetic; domains Peptidase_S8, cyanobactin_synth
- mcaB (CAO82082.1): hypothetical protein
- mcaC (CAO82083.1): hypothetical protein
- mcaD (CAO82084.1): adenylation/heterocyclization protein. predicted role: biosynthetic, additional; domains Cyanobactin_D_RRE, NHLP_CD_RRE, Goadsporin_CD_RRE, YcaO, TIGR03604
- mcaE (CAO82085.1): microcyclamide precursor protein. predicted role: biosynthetic; domains TIGR03678, cyanobactin_precursor
- mcaF (CAO82086.1): hypothetical protein
- CAO82087.1: hypothetical protein
- CAO82088.1: hypothetical protein
- mcaG (CAO82089.1): thiazoline oxidase/subtilisin-like protease. predicted role: biosynthetic; domains PF00881, Peptidase_S8, cyanobactin_synth

References: PMID 18245249, doi:10.1128/aem.02392-07, doi:10.1021/np800409z